Ca4 (MGI:MGI:1096574)
GO-CAM causal activity model. Organism: Mus musculus.

Annotated activities:
- Ca4 has carbonate dehydratase activity [PMID 14660577, PMID 16083424]
- Ca4 acts causally upstream of or within carbon dioxide transport [PMID 14660577]
- Ca4 acts causally upstream of or within regulation of pH [PMID 14660577]
Other statements:
- Ca4 (located in membrane) [PMID 16083424]
- Ca4 (located in plasma membrane) [PMID 16083424]